Cntn6 (MGI:MGI:1858223)
Organism: Mus musculus
Type: Gene Ontology causal activity model

Annotated activities:
- Cntn6 acts causally upstream of or within positive regulation of Notch signaling pathway [PMID 25074942]
- Cntn6 has protein binding; input Enho [PMID 25074942]
Other statements:
- Cntn6 (located in plasma membrane) [PMID 25074942]